# serine/threonine-protein kinase SRK2
KEGG ortholog K14498
Symbol: SNRK2
EC: 2.7.11.1

Pathways
MAPK signaling pathway - plant (map04016)
Plant hormone signal transduction (map04075)

Functional classification
KEGG Orthology (KO) > Brite Hierarchies > Protein families: metabolism > Protein kinases
Enzymes > 2. Transferases > 2.7  Transferring phosphorus-containing groups > 2.7.11  Protein-serine/threonine kinases > 2.7.11.1  non-specific serine/threonine protein kinase
Protein kinases > Serine/threonine kinases: CAMK group > CAMKL family

Genes in model organisms
Arabidopsis thaliana (thale cress): SNRK2.4, SNRK2.10, SNRK2-8, SNRK2.9, SNRK2.2, OST1, SNRK2.7, SNRK2.1, SNRK2.5, SNRK2.3
Oryza sativa japonica (Japanese rice): OsJ_04228, OsJ_07099, OsJ_11114, OsJ_11716, OsSAPK8, OsJ_14855, OsJ_16733, OsJ_25167, OsJ_32488, OsSAPK9

References
Fujii H and Zhu JK. Arabidopsis mutant deficient in 3 abscisic acid-activated protein kinases reveals critical roles in growth, reproduction, and stress. Proc Natl Acad Sci U S A 106:8380-5 (2009) doi:10.1073/pnas.0903144106
Park SY et al. Abscisic acid inhibits type 2C protein phosphatases via the PYR/PYL family of START proteins. Science 324:1068-71 (2009) doi:10.1126/science.1173041
